Organism: Homo sapiens
Location: Cell membrane; Multi-pass membrane protein; Cell junction; tight junction
General function: Involved in structural molecule activity
Specific function: Plays a major role in tight junction-specific obliteration of the intercellular space, through calcium- independent cell-adhesion activity
Domains: PMP22_Claudin (PF00822)

Associated metabolites
Calcium

Gene Ontology
Component: cell part; membrane; membrane part; plasma membrane part; cell junction; cell-cell junction; occluding junction; tight junction
Function: structural molecule activity

References
PMID 15489334, PMID 12975309, PMID 10830953

Protein: Claudin-17 (gene CLDN17, UniProt P56750, HMDBP07600, locus 21q22.11)